NRAGE signals death through JNK
Signed pathway graph from Reactome. Organism: Homo sapiens.
Genes (6): AATF, BAD, BCL2L11, MAGED1, MAPK8, NGF

- ATP activates or gives rise to (+) MAPK8; Phospho-BIM; ADP; BAD
- BIM activates or gives rise to (+) Phospho-BIM; ADP; BAD
- GTP activates or gives rise to (+) GDP; RAC:GTP
- RAC:GDP activates or gives rise to (+) GDP; RAC:GTP
- RAC:GTP activates or gives rise to (+) MAPK8
- MAPK8 activates or gives rise to (+) BAD; ADP; MAPK8
- BAD activates or gives rise to (+) Phospho-BIM; ADP; BAD
- NGF ligand:p75NTR:NRAGE is a complex of MAGED1, NGF ligand:p75NTR
- NGF ligand:p75NTR:NRAGE activates or gives rise to (+) ADP
- NGF ligand:p75NTR:NRAGE:CHE1 is a complex of NGF ligand:p75NTR:NRAGE, AATF